Methionine cycle and transsulfuration pathway
The effect of dietary modulation of sulfur amino acids on cystathionine β synthase–deficient mice. Warren D. Kruger, et al. Ann N Y Acad Sci. ;1363(1):80-90. PMC4801721, F1

Methionine cycle and transsulfuration pathway. THF, tetrahydrofolate; CH2-THF, methylene-tetrahydrofolate; CH3-THF, methyl-tetrahydrofolate; MS, methionine synthase; BHMT, betaine-dependent homocysteine methyltransferase; CBS, cystathionine β synthase; CGL, cystathionine γ lyase

Candidate Homo sapiens genes, from OCR of the figure and alias matching: HLA-DRB1, BHMT, CBS
